Sema4D induced cell migration and growth-cone collapse
Signed pathway graph from Reactome. Organism: Homo sapiens.
Genes (2): ARHGEF11, ARHGEF12

ATP activates or gives rise to (+) Phospho-activated smooth muscle/non-muscle myosin 2; LIM Kinases, phosphorylated; ADP
GTP activates or gives rise to (+) RhoA/B/C:GTP; GDP
LIM Kinases activates or gives rise to (+) LIM Kinases, phosphorylated; ADP
RhoA,B,C:GDP activates or gives rise to (+) RhoA/B/C:GTP; GDP
Smooth muscle/non-muscle myosin II activates or gives rise to (+) ADP; Phospho-activated smooth muscle/non-muscle myosin 2
Sema4D:Plexin-B1:Rac-Rnd1:PDZ-RhoGEF is a complex of Sema4D:pPlexin-B1:ErbB2:Rac1:Rnd1, ARHGEF11
Sema4D:Plexin-B1:Rac-Rnd1:LARG is a complex of Sema4D:pPlexin-B1:ErbB2:Rac1:Rnd1, ARHGEF12
Activated ROCK:RhoA/B/C:GTP is a complex of ROCK, RhoA/B/C:GTP
Activated ROCK:RhoA/B/C:GTP activates or gives rise to (+) Phospho-activated smooth muscle/non-muscle myosin 2; ADP